Organism: Gallus gallus

Steps in order:

Reaction 1: TDG glycosylase mediated recognition and binding of thymine opposite guanine
The G/T mismatch specific thymine DNA glycosylase (EC 3.2.2.-) removes the mismatched T with opposite a G residue by its DNA N-glycosylase activity. It is one of the essential components of a functional DNA demethylation complex in chicken embryos, and which also contains 5-methylcytosine DNA glycosylase (5-MCDG), RNA helicase, and G/T mismatch DNA glycosylase activities. The chicken homologue of human G/T mismatch DNA glycosylase shows 80% identity with the human G/T mismatch DNA glycosylase, and both the C- and N-terminal parts have about 50% identity. The recombinant chicken protein expressed in Escherichia coli has both G/T mismatch and 5-MCDG activities. Hemimethylated DNA is a better substrate than symmetrically methylated CpGs for the 5-MCDG activity. Deletion mutations indicate that G/T mismatch and 5-MCDG activities require the same areas of the N- and C-terminal parts of the protein.
Inputs: 5-MCDG + (T:G)-dsDNA
Outputs: G/T specific TDG glycosylase:thymine complex
Takes place in: nucleoplasm
Enzyme or catalyst: 5-MCDG, DNA N-glycosylase activity (EC 3.2.2)
Where:
  G/T specific TDG glycosylase:thymine complex = complex of (T:G)-dsDNA, 5-MCDG
PMID: 11058112, 10779566
Leads to: step 2

Reaction 2: Cleavage of thymine by TDG glycosylase
This reaction takes place in the nucleus and is mediated by the 'DNA N-glycosylase activity' of 'G/T mismatch-specific thymine DNA glycosylase
Inputs: G/T specific TDG glycosylase:thymine complex
Outputs: DNA containing a TDG-bound apurinic/apyrimidinic site + Thy
Takes place in: nucleoplasm
Enzyme or catalyst: 5-MCDG, DNA N-glycosylase activity (EC 3.2.2)
Where:
  DNA containing a TDG-bound apurinic/apyrimidinic site = complex of 5-MCDG, AP-dsDNA
  Thy = thymine
PMID: 11058112, 10779566

Reaction 3: Uracil glycosylase mediated recognition and binding of uracil opposite guanine
A functional immune system depends on the production of a wide variety of immunoglobulin molecules. Immunoglobulin variable region (IgV) genes are diversified after gene rearrangement by a process termed ‘hypermutation’. In the current DNA deamination model, deamination of dC residues to dU by activation-induced deaminase (AID) is processed to trigger this diversification. The excision activity of uracil DNA glycosylase removes these dU residues, generating AP sites. In hypermutating chicken DT40 B cells, most IgV mutations are dC to dG/dA, or dG to dC/dT transversions, which are proposed to result from replication over these AP sites. While DNA glycosylases generally repair base adducts and thereby prevent mutation, impairing their function is essential for a diversified immune system. Thus, a base excision repair enzyme plays an important catalytic role in antibody diversification following dC to dU deamination events within the immunoglobulin locus itself.
Inputs: (Ura:Gua)-dsDNA + UNG
Outputs: uracil-glycosylase:uracil complex
Takes place in: nucleoplasm
Enzyme or catalyst: UNG, uracil DNA N-glycosylase activity (EC 3.2.2.27)
Where:
  uracil-glycosylase:uracil complex = complex of (Ura:Gua)-dsDNA, UNG
PMID: 12214226
Leads to: step 4

Reaction 4: Cleavage of uracil by Uracil-glycosylase
This reaction takes place in the 'nucleus' and is mediated by the 'uracil DNA N-glycosylase activity of the enzyme.
Inputs: uracil-glycosylase:uracil complex
Outputs: DNA containing Uracil-glycosylase-bound apurinic/apyrimidinic site + Ura
Takes place in: nucleoplasm
Enzyme or catalyst: UNG, uracil DNA N-glycosylase activity (EC 3.2.2.27)
Where:
  DNA containing Uracil-glycosylase-bound apurinic/apyrimidinic site = complex of UNG, AP-dsDNA
  Ura = uracil
PMID: 12214226

Reaction 5: 5-methylcytosine G/T mismatch specific DNA glycosylase mediated recognition and binding of thymine opposite guanine at CpG sequences
5-methylcytosine G/T mismatch specific DNA glycosylase is the chicken homolog of the human MBD4 G/T mismatch DNA glycosylase. The chicken enzyme shows 46% identity with human MBD4, while the conserved catalytic region contained within 170 amino acids at the C terminal end has 90% identity. The non conserved region of the avian protein does not apparently contain a consensus sequence found in known methylated DNA binding domains. The 5-methylcytosine G/T mismatch specific glycosylase specifically recognizes the thymine coupled to guanine at methylated CpG sequences, and can both remove the thymine residue and demethylate the C residue. The recombinant proteins from human and chicken have G/T mismatch as well as 5-methylcytosine (5-MeC) DNA glycosylase activities. The enzyme has only 5-MeC DNA glycosylase activity with the hemimethylated DNA although binds equally well to symmetrically methylated DNA or non methylated DNA. Deletion mutations show that G/T mismatch and 5-MeC DNA glycosylase are located in the C-terminal conserved region. In sharp contrast to the 5-MeC DNA glycosylase isolated from the chicken embryo DNA demethylation complex, the two enzymatic activities of human MBD4 are strongly inhibited by RNA.
Inputs: CpG(T:G)-dsDNA + MBD4
Outputs: 5-methylcytosine glycosylase:thymine complex
Takes place in: nucleoplasm
Enzyme or catalyst: 5-MCDG, DNA N-glycosylase activity (EC 3.2.2)
Where:
  5-methylcytosine glycosylase:thymine complex = complex of CpG(T:G)-dsDNA, MBD4
PMID: 11058112, 7730351
Leads to: step 6

Reaction 6: Cleavage of thymine by 5-methylcytosine G/T mismatch specific glycosylase
This reaction takes place in the 'nucleus' and is mediated by the DNA N-glycosylase activity of 5-methylcytosine G/T mismatch specific glycosylase (MDB4).
Inputs: 5-methylcytosine glycosylase:thymine complex
Outputs: Thy + DNA containing a 5-methylcytosine glycosylase-bound apurinic/apyrimidinic site
Takes place in: nucleoplasm
Enzyme or catalyst: 5-MCDG, DNA N-glycosylase activity (EC 3.2.2)
Where:
  DNA containing a 5-methylcytosine glycosylase-bound apurinic/apyrimidinic site = complex of MBD4, AP-dsDNA
PMID: 11058112, 7730351

Participating genes (3): 5-MCDG, MBD4, ung

Pathway: Base Excision Repair, AP site formation by depyrimidination
Reactome R-GGA-353234; GO: depyrimidination (GO:0045008)

Part of: Base Excision Repair

Base excision repair is initiated by DNA glycosylases that hydrolytically cleave the base-deoxyribose glycosyl bond of a damaged nucleotide residue releasing the damaged base. Depyrimidination of a damaged nucleotide is mediated by a pyrimidine specific DNA glycosylase. The glycosylase first recognizes the damaged (or inappropriate) DNA base and then cleaves the N-C1 glycosidic bond between it and its deoxyribose sugar, generating a free base and an apyrimidinic (AP) site on the damaged strand of the DNA duplex (Lindahl and Wood 1999).
PMID: 10583946